Urothelial cell injury/death
Key event 1762, AOP-Wiki

Level of organisation: Cellular
Upstream events: Increase, Mitochondrial dysfunction
Downstream events: Increase, Regenerative cell proliferation (urothelial cells)

Part of:
- AOP for urothelial carcinogenesis due to chemical cytotoxicity by mitochondrial impairment (AOP 335, as key event)